MNXR151201: 2,3-dihydroxycinnamate dehydrogenase

Reaction: NADH + caffeic acid = Cis-3-(3-carboxyethenyl)-3,5-cyclohexadiene-1,2-diol + NAD(+)
Mass and charge balanced.
Compounds:
- NADH (MNXM10; chebi:57945), C21H27N7O14P2, charge -2, SMILES NC(=O)C1=CN([C@@H]2O[C@H](COP(=O)([O-])OP(=O)([O-])OC[C@H]3O[C@@H](N4C=NC5=C4N=CN=C5N)[C@H](O)[C@@H]3O)[C@@H](O)[C@H]2O)C=CC1
- caffeic acid (MNXM1370996; chebi:36281), C9H8O4, charge 0, SMILES O=C(O)C=CC1=CC(O)=C(O)C=C1
- Cis-3-(3-carboxyethenyl)-3,5-cyclohexadiene-1,2-diol (MNXM730951; biggM:cenchddd), C9H9O4, charge -1, SMILES O=C([O-])C=CC1=CC=CC(O)C1O
- NAD(+) (MNXM8; chebi:57540), C21H26N7O14P2, charge -1, SMILES NC(=O)C1=CC=C[N+]([C@@H]2O[C@H](COP(=O)([O-])OP(=O)([O-])OC[C@H]3O[C@@H](N4C=NC5=C4N=CN=C5N)[C@H](O)[C@@H]3O)[C@@H](O)[C@H]2O)=C1
EC numbers: 1.3.1.87 (3-(cis-5,6-dihydroxycyclohexa-1,3-dien-1-yl)propanoate dehydrogenase)

The same reaction in each source database:
- BiGG DHCIND (2,3-dihydroxycinnamate dehydrogenase): 2,3-dihydroxicinnamic acid + H+ + Nicotinamide adenine dinucleotide - reduced = Cis-3-(3-carboxyethenyl)-3,5-cyclohexadiene-1,2-diol + Nicotinamide adenine dinucleotide
- VMH DHCIND: Nicotinamide adenine dinucleotide + cis-3-(3-carboxyethenyl)-3,5-cyclohexadiene-1,2-diol => h + Nicotinamide adenine dinucleotide - reduced + 2,3-dihydroxicinnamic acid
